ModelSEED biochemistry: compounds

7-oxolithocholate methyl ester (cpd45859): formula C25H40O4, charge 0, mass 404.589; SMILES COC(=O)CC[C@@H](C)[C@H]1CC[C@H]2[C@@H]3C(=O)C[C@@H]4C[C@H](O)CC[C@]4(C)[C@H]3CC[C@]12C; InChIKey FNBYYFMYNRYPPC-YLOOLPOOSA-N; synonyms 24-O-methyl-7-oxolithocholic acid; 7-oxolithocholic acid methyl ester; methyl 7-ketolithocholate; MetaCyc CPD-22298; reaction: NADP + ursodeoxycholate methyl ester <=> NADPH + H+ + 7-oxolithocholate methyl ester (rxn59078)
spermine phosphate (cpd45860): MetaCyc CPD-22968
ammonium carbonate (cpd45862): synonyms carbonic acid, ammonium salt; carbonic acid, diammonium salt; diammonium carbonate; MetaCyc CPD-22913
6,7-dioxolithocholate (cpd45863): formula C24H35O5, charge -1, mass 403.537; SMILES C[C@H](CCC(=O)[O-])[C@H]1CC[C@H]2[C@@H]3C(=O)C(=O)[C@@H]4C[C@H](O)CC[C@]4(C)[C@H]3CC[C@]12C; InChIKey FRIRHJVKXFYECW-ZTERCDMUSA-M; synonyms 6,7-diketolithocholate; MetaCyc CPD-25825
ursodeoxycholate methyl ester (cpd45864): formula C25H42O4, charge 0, mass 406.604; SMILES COC(=O)CC[C@@H](C)[C@H]1CC[C@H]2[C@@H]3[C@@H](O)C[C@@H]4C[C@H](O)CC[C@]4(C)[C@H]3CC[C@]12C; InChIKey GRQROVWZGGDYSW-ZQMFMVRBSA-N; synonyms 24-O-methylursodeoxycholic acid; 3alpha,7beta-dihydroxy-5beta-cholan-24-oic methyl ester; MetaCyc CPD-22299; reaction: NADP + ursodeoxycholate methyl ester <=> NADPH + H+ + 7-oxolithocholate methyl ester (rxn59078)
disodium cytidine 5'-triphosphate (cpd45866): synonyms cytidine 5'-triphosphate disodium salt; MetaCyc CPD-25838
almotriptan malate (cpd45867): formula C21H31N3O7S, mass 468.544; synonyms 1-(((3-(2-(dimethylamino)ethyl)-1H-indol-5-yl)methyl)sulfonyl)pyrrolidine hydroxybutanedioate; 1-(((3-(2-(dimethylamino)ethyl)indol-5-yl)methyl)sulfonyl)pyrrolidine malate; MetaCyc CPD-25066
sodium fumarate (cpd45869): MetaCyc CPD-22960
sodium lactate (cpd45870): synonyms 2-hydroxypropanoic acid, monosodium salt; E325; lactic acid sodium salt; lactic acid, monosodium salt; monosodium 2-hydroxypropanoate; monosodium lactate; sodium alpha-hydroxypropionate; MetaCyc CPD-22908
ammonium acetate (cpd45871): MetaCyc CPD-22951
meglumine antimonate (cpd45872): synonyms glucantim; glucantime; MetaCyc CPD-24386
lysine-HCl (cpd45873): MetaCyc CPD-22947
aleuritate (cpd45874): formula C16H31O5, charge -1, mass 303.418; SMILES O=C([O-])CCCCCCC[C@@H](O)[C@@H](O)CCCCCCO; InChIKey MEHUJCGAYMDLEL-CABCVRRESA-M; synonyms (9R,10S)-9,10,16-trihydroxyhexadecanoate; (9R,10S)-9,10,16-trihydroxyhexadecanoic acid; aleuritic acid; MetaCyc CPD-25380
DL-normetanephrine hydrochloride (cpd45875): MetaCyc CPD-25862
L-glycerate (cpd45876): formula C3H5O4, charge -1, mass 105.07; SMILES O=C([O-])[C@@H](O)CO; InChIKey RBNPOMFGQQGHHO-REOHCLBHSA-M; synonyms (S)-glycerate; L-glyceric acid; MetaCyc CPD-25978
2-(4-methylphenoxy)triethylamine hydrochloride (cpd45877): MetaCyc CPD-23659
cysteine hydrochloride (cpd45878): synonyms cysteine-HCl; MetaCyc CPD-22934
AMO-1618 (cpd45879): formula C19H31N2O2, mass 354.919; MetaCyc AMO-1618
Und-PP-[beta-D-GlcNAc-(1->4)]-MurNAc-L-Ala-gamma-D-iGln-(6-N-beta-D-Asn)-L-Lys (cpd45880): formula C92H151N9O25P2, charge -2, mass 1845.198; SMILES CC(=O)N[C@H]1[C@H](O[C@H]2[C@H](O[C@H](C)C(=O)N[C@@H](C)C(=O)N[C@H](CCC(=O)N[C@@H](CCCCNC(=O)C[C@@H]([NH3+])C(N)=O)C(=O)[O-])C(N)=O)[C@@H](NC(C)=O)[C@@H](OP(=O)([O-])OP(=O)([O-])OC/C=C(/C)CC/C=C(/C)CC/C=C(/C)CC/C=C(/C)CC/C=C(/C)CC/C=C(/C)CC/C=C(/C)CC/C=C(/C)CC/C=C(\C)CC/C=C(\C)CCC=C(C)C)O[C@@H]2CO)O[C@H](CO)[C@@H](O)[C@@H]1O; InChIKey RBGAGWHSIFQQNM-PLLIQWFRSA-L; MetaCyc CPD-24826; reaction: H2O + N-acetylmuramoyl-L-alanyl-D-isoglutaminyl-N-(beta-D-asparaginyl)-L-lysyl-D-alanine-diphosphoundecaprenyl-N-acetylglucosamine <=> D-Alanine + Und-PP-[beta-D-GlcNAc-(1->4)]-MurNAc-L-Ala-gamma-D-iGln-(6-N-beta-D-Asn)-L-Lys (rxn59569)
5-oxo-15(S)-HETE (cpd45881): formula C20H29O4, charge -1, mass 333.447; SMILES CCCCC[C@H](O)/C=C/C=C\C/C=C\C=C\C(=O)CCCC(=O)[O-]; InChIKey RIUDRKHGFDAKPO-WWWYWCMOSA-M; synonyms (6E,8Z,11Z,13E,15S)-15-hydroxy-5-oxoicosa-6,8,11,13-tetraenoate; (6E,8Z,11Z,13E,15S)-15-hydroxy-5-oxoicosa-6,8,11,13-tetraenoic acid; MetaCyc CPD-25473; reaction: NADP + (5S,15S)-dihydroxy-(6E,8Z,11Z,13E)-eicosatetraenoate <=> NADPH + H+ + 5-oxo-15(S)-HETE (rxn57615)
uridine 5'-diphosphogalactose disodium salt (cpd45882): MetaCyc CPD-25847
2,3,4,5-tetranor-thromboxane B1 (cpd45883): formula C16H27O6, charge -1, mass 315.386; SMILES CCCCC[C@H](O)/C=C/[C@H]1OC(O)C[C@H](O)[C@@H]1CCC(=O)[O-]; InChIKey AXWSHCHWXXNNKN-GIGVETMCSA-M; synonyms (5R)-4-(2-carboxyethyl)-2,4-dideoxy-5-[(1E,3S)-3-hydroxyoct-1-en-1-yl]-D-erythro-pentopyranose; 2,3,4,5-tetranor-TXB1; tetranor-TXB1; MetaCyc CPD-24536
ferric nitrilotriacetate (cpd45885): MetaCyc CPD-22969
sodium thioglycolate (cpd45886): synonyms Sodium 2-sulfanylacetate; mercaptoacetic acid, sodium salt; sodium 2-mercatoethanoate; sodium mercaptoacetate; sodium sulfanylacetate; sodium thioglycollate; thioglycolate sodium; thioglycollic acid, sodium salt; MetaCyc CPD-22914
Und-PP-[beta-D-GlcNAc-(1->4)]-MurNAc-L-Ala-gamma-D-iGln-L-Lys (cpd45887): formula C88H145N7O23P2, charge -2, mass 1731.094; SMILES CC(=O)N[C@H]1[C@H](O[C@H]2[C@H](O[C@H](C)C(=O)N[C@@H](C)C(=O)N[C@H](CCC(=O)N[C@@H](CCCC[NH3+])C(=O)[O-])C(N)=O)[C@@H](NC(C)=O)[C@@H](OP(=O)([O-])OP(=O)([O-])OC/C=C(/C)CC/C=C(/C)CC/C=C(/C)CC/C=C(/C)CC/C=C(/C)CC/C=C(/C)CC/C=C(/C)CC/C=C(/C)CC/C=C(\C)CC/C=C(\C)CCC=C(C)C)O[C@@H]2CO)O[C@H](CO)[C@@H](O)[C@@H]1O; InChIKey XWWBOWMNKLPSNS-TYWCSBRXSA-L; MetaCyc CPD-24814; reaction: H2O + GlcNAc-(1->4)-MurNAc(oyl-L-Ala-gamma-D-iGln-L-Lys-D-Ala)-diphosphoundecaprenol <=> D-Alanine + Und-PP-[beta-D-GlcNAc-(1->4)]-MurNAc-L-Ala-gamma-D-iGln-L-Lys (rxn58864)
D-fructose 6-phosphate disodium salt hydrate (cpd45888): MetaCyc CPD-25839
zinc acetate (cpd45889): MetaCyc CPD-22962
sodium succinate (cpd45890): MetaCyc CPD-22953
potassium acetate (cpd45891): MetaCyc CPD-22893
guanine HCl (cpd45892): MetaCyc CPD-22948
palmitoyl-DL-carnitine chloride (cpd45893): MetaCyc CPD-25863
acid fuchsin (cpd45894): formula C20H17N3Na2O9S3; synonyms acid magenta; acid violet 19; ammonium acid fuchsin; MetaCyc CPD-24284
arginine HCl (cpd45895): MetaCyc CPD-22945
trisodium 2-methylcitrate, racemic mixture (cpd45897): MetaCyc CPD-25850
diammonium tartrate (cpd45898): MetaCyc CPD-22981
pyridoxal hydrochloride (cpd45899): synonyms 2-methyl-3-hydroxy-4-formyl-5-hydroxymethylpyridine hydrochloride; 3-hydroxy-5-(hydroxymethyl)-2-methylisonicotinaldehyde, hydrochloride; pyridoxal HCl; MetaCyc CPD-22915
inosine 5'-triphosphate trisodium salt (cpd45900): MetaCyc CPD-25840
(2E)-phenyloct-2-enoyl-CoA (cpd45901): formula C35H48N7O17P3S, charge -4, mass 963.782; SMILES CC(C)(COP(=O)([O-])OP(=O)([O-])OC[C@H]1O[C@@H](n2cnc3c(N)ncnc32)[C@H](O)[C@@H]1OP(=O)([O-])[O-])[C@@H](O)C(=O)NCCC(=O)NCCSC(=O)/C=C/CCCCCc1ccccc1; InChIKey GMXAYUYYDPBWHU-NHEDGNSYSA-J; MetaCyc CPD1G01-2; reaction: ETF-Oxidized + 8-phenyloctanoyl-CoA <=> ETF-Reduced + (2E)-phenyloct-2-enoyl-CoA (rxn60013)
sodium pantothenate (cpd45902): MetaCyc CPD-22963
sodium metavanadate (cpd45903): synonyms NaVO3; sodium trioxovanadate; sodium vanadate; sodium vanadate(V); sodium vanadium oxide; vanadic acid, monosodium salt; MetaCyc CPD-22912
2,6-dihydroxypyridine hydrochloride (cpd45904): synonyms 6-hydroxy-2-oxopyridinium chloride; 6-hydroxypyridin-2(1H)-one hydrochloride; pyridine-2,6-diol hydrochloride; MetaCyc CPD-25823
(2R)-2,4-dihydroxybutanoyl-CoA (cpd45905): formula C25H38N7O19P3S, charge -4, mass 865.592; SMILES CC(C)(COP(=O)([O-])OP(=O)([O-])OC[C@H]1O[C@@H](n2cnc3c(N)ncnc32)[C@H](O)[C@@H]1OP(=O)([O-])[O-])[C@@H](O)C(=O)NCCC(=O)NCCSC(=O)[C@H](O)CCO; InChIKey FGOMUCHJEQZFTR-XGVFZYDCSA-J; MetaCyc CPD-25709; reaction: ATP + CoA + (2R)-2,4-dihydroxybutanoate <=> PPi + AMP + (2R)-2,4-dihydroxybutanoyl-CoA (rxn59549)
sodium glutamate (cpd45906): MetaCyc CPD-22958
pyridoxamine dihydrochloride (cpd45907): synonyms 2-methyl-3-hydroxy-4-aminomethyl-5-hydroxymethylpyridene dihydrochloride; 4-(aminomethyl)-5-hydroxy-6-methyl-3-pyridinemethanol dihydrochloride; pyridoxamine dichlorohydrate; pyridoxylamine dihydrochloride; MetaCyc CPD-22901
1''-O-acetyl-ADP-ribose (cpd45912): formula C17H23N5O15P2, charge -2, mass 599.341; SMILES CC(=O)OC1O[C@H](COP(=O)([O-])OP(=O)([O-])OC[C@H]2O[C@@H](n3cnc4c(N)ncnc43)[C@H](O)[C@@H]2O)[C@@H](O)[C@H]1O; InChIKey IJOUKWCBVUMMCR-YDKGJHSESA-L; synonyms 1''-OAADPr; MetaCyc CPD-22487
Nbeta-methylajmaline (cpd45914): formula C21H30N2O2, charge 2, mass 341.472; SMILES CC[C@@H]1[C@@H](O)[N+]2(C)[C@H]3CC45c6ccccc6[NH+](C)[C@H]4[C@@H]2C[C@H]1C3[C@H]5O; InChIKey NCFABVDNFAPWSM-MCFROGRCSA-O; MetaCyc CPD-21569; reaction: S-Adenosyl-L-methionine + ajmaline <=> S-Adenosyl-homocysteine + Nbeta-methylajmaline (rxn59548)
4-guanidinobutanoyl-CoA (cpd45915): formula C26H42N10O17P3S, charge -3, mass 891.656; SMILES CC(C)(COP(=O)([O-])OP(=O)([O-])OC[C@H]1O[C@@H](n2cnc3c(N)ncnc32)[C@H](O)[C@@H]1OP(=O)([O-])[O-])[C@@H](O)C(=O)NCCC(=O)NCCSC(=O)CCCNC(N)=[NH2+]; InChIKey NTVQPFPOYQBNGP-CITAKDKDSA-K; synonyms 4-guanidinobutyryl-CoA; MetaCyc CPD-25991; reaction: ATP + CoA + 4-Guanidinobutanoate <=> ADP + Phosphate + 4-guanidinobutanoyl-CoA (rxn59041)
24-methylenecholesta-1,4-dien-3-one (cpd45917): formula C28H42O, charge 0, mass 394.639; SMILES C=C(CC[C@@H](C)[C@H]1CC[C@H]2[C@@H]3CC=C4CC(=O)C=C[C@]4(C)[C@H]3CC[C@]12C)C(C)C; InChIKey MUTHMNXZTYXYRD-QVMRCSLBSA-N; synonyms ergosta-1,4,24(28)-trien-3-one; MetaCyc CPD-23328
CMP-beta-7-acetamido-3,5,7,9-tetradeoxy-5[(R)-3-hydroxybutanoylamino]-L-glycero-D-galacto-non-2-ulosonate (cpd45921): formula C25H38N5O16P, charge -2, mass 695.573; SMILES CC(=O)NC(CC1O[C@](OP(=O)([O-])OC[C@H]2O[C@@H](n3ccc(N)nc3=O)[C@H](O)[C@@H]2O)(C(=O)[O-])C[C@@H](O)[C@@H]1NC(=O)C[C@@H](C)O)C(C)O; InChIKey LEKGJGFKLOEIHL-AVCLDQLWSA-L; synonyms CMP-beta-8eLeg5RHb7Ac; MetaCyc CPD-23864; reaction: CMP-beta-7-acetamido-3,5,7,9-tetradeoxy-5[(R)-3-hydroxybutanoylamino]-L-glycero-D-galacto-non-2-ulosonate + alpha-L-FucNAm-(1->3)-alpha-D-GlcNAc-PP-undecaprenol <=> CMP + H+ + alpha-8eLeg5RHb7Ac-(2->3)-alpha-L-FucNAm-(1->3)-alpha-D-GlcNAc-PP-undecaprenol (rxn59784)
(12Z)-10-hydroxyoctadec-12-enoate (cpd45922): formula C18H33O3, charge -1, mass 297.457; SMILES CCCCC/C=C\CC(O)CCCCCCCCC(=O)[O-]; InChIKey WVYIZGMCLSGZGG-FLIBITNWSA-M; synonyms (12Z)-10-HOME; (12Z)-10-hydroxyoctadec-12-enoic acid; (Z)-10-hydroxy-12-octadecenoic acid; 10-HOME(12Z); 10-hydroxy-12-octadecenoic acid; 10-hydroxy-cis-12-octadecenoic acid; MetaCyc CPD-24199; reaction: H2O + Linoleate <=> (12Z)-10-hydroxyoctadec-12-enoate (rxn58373)
methyl 2-pentafluorobenzamido-4H,5H,6H,7H,8H-cyclohepta[b]thiophene-3-carboxylate (cpd45925): formula C18H14F5NO3S, charge 0, mass 419.365; SMILES COC(=O)c1c(NC(=O)c2c(F)c(F)c(F)c(F)c2F)sc2c1CCCCC2; InChIKey AVRWEULSKHQETA-UHFFFAOYSA-N; synonyms TP2; MetaCyc CPD-25911
(3E)-non-3-enate (cpd45926): formula C9H15O2, charge -1, mass 155.216; SMILES CCCCC/C=C/CC(=O)[O-]; InChIKey ZBPYTVBKHKUNHG-VOTSOKGWSA-M; synonyms (E)-3-nonenoate; (E)-3-nonenoic acid; (E)-non-3-enoic acid; MetaCyc CPD-24017
(3E)-hex-3-enoate (cpd45927): formula C6H9O2, charge -1, mass 113.136; SMILES CC/C=C/CC(=O)[O-]; InChIKey XXHDAWYDNSXJQM-ONEGZZNKSA-M; synonyms 3-hexenoate; MetaCyc CPD-22117
UDP-2-acetamido-4-formamido-2,4,6-trideoxy-alpha-D-galactose (cpd45928): formula C18H26N4O16P2, charge -2, mass 616.368; SMILES CC(=O)N[C@H]1[C@@H](OP(=O)([O-])OP(=O)([O-])OC[C@H]2O[C@@H](n3ccc(=O)[nH]c3=O)[C@H](O)[C@@H]2O)O[C@H](C)[C@H](NC=O)[C@@H]1O; InChIKey MNNFOPXYMSSSNV-HCPLZNGASA-L; MetaCyc CPD-24822; reaction: FORMYL-THF-GLU-N + UDP-2-acetamido-4-amino-2,4,6-trideoxy-alpha-D-galactose <=> H+ + THF-GLU-N + UDP-2-acetamido-4-formamido-2,4,6-trideoxy-alpha-D-galactose (rxn60493)
ethyl 5-carbamoyl-4-methyl-2-pentafluorobenzamidothiophene-3-carboxylate (cpd45929): formula C16H11F5N2O4S, charge 0, mass 422.326; SMILES CCOC(=O)c1c(NC(=O)c2c(F)c(F)c(F)c(F)c2F)sc(C(N)=O)c1C; InChIKey ANCBHJKEYPZCTE-UHFFFAOYSA-N; synonyms TP4; MetaCyc CPD-25912